Pathway figure: Homocysteine metabolism and major factors associated with hyperhomocysteinemia in rheumatoid arthritis patients
Paper: Therapeutic potential of folic acid supplementation for cardiovascular disease prevention through homocysteine lowering and blockade in rheumatoid arthritis patients. Mickael Essouma, et al. Biomark Res. 2015;3:24. PMC4559887, F1
Text mining of the figure suggests these Homo sapiens genes: VIT, MTHFR, CBS, HLA-DRB1

Caption: Homocysteine metabolism and major factors associated with hyperhomocysteinemia in rheumatoid arthritis patients. MTHFR methylene tetrahydrofolate; CBS cystathione β synthase; BHMT betaine homocysteine methyltransferase; MS methionine synthase; Vit vitamin; DMARDs disease-modifying antirheumatic drugs. Vit B9 depletion owing to immuno-inflammatory activation, DMARDs, and gastrointestinal disturbance impairs the MTHFR vit B9-dependent remethylation pathway together with the MTHFR C677T mutation; vit B12 depletion owing to both immuno-inflammatory activation and gastrointestinal disturbance impairs the MS vit B12-dependent remethylation pathway; vit B6 depletion owing to immuno-inflammatory activation and gastrointestinal disturbance impairs the CBS vit B6-dependent transsulfuration pathway
